Curated chemical-gene interactions, Comparative Toxicogenomics Database
Organism: Rattus norvegicus

The compound results in increased expression of protein:
- Fos (PMID 18343574)

Interactions in context:
- [Tobacco Smoke Pollution co-treated with the compound] results in decreased expression of and results in decreased secretion of APOA1 protein (PMID 27818348)
- [Tobacco Smoke Pollution co-treated with the compound] results in decreased expression of CES1F protein (PMID 27818348)
- [Tobacco Smoke Pollution co-treated with the compound] results in increased expression of CHI3L1 protein (PMID 27818348)
- [Tobacco Smoke Pollution co-treated with the compound] results in increased expression of and results in increased secretion of CRP protein (PMID 27818348)
- [Tobacco Smoke Pollution co-treated with the compound] results in decreased expression of and results in decreased secretion of CXCL2 protein (PMID 27818348)
- [Tobacco Smoke Pollution co-treated with the compound] results in increased expression of and results in increased secretion of CXCL6 protein (PMID 27818348)
- [Tobacco Smoke Pollution co-treated with the compound] results in increased expression of DEFB4 protein (PMID 27818348)
- [Tobacco Smoke Pollution co-treated with the compound] results in increased expression of and results in increased secretion of KITLG protein (PMID 27818348)
- [Tobacco Smoke Pollution co-treated with the compound] results in increased expression of LAMTOR3 protein (PMID 27818348)
- [Tobacco Smoke Pollution co-treated with the compound] results in increased expression of MPC2 protein (PMID 27818348)
- [Tobacco Smoke Pollution co-treated with the compound] results in increased expression of NGP protein (PMID 27818348)
- [Tobacco Smoke Pollution co-treated with the compound] results in increased expression of PARP8 protein (PMID 27818348)
- [Tobacco Smoke Pollution co-treated with the compound] results in increased expression of and results in increased secretion of TIMP1 protein (PMID 27818348)
- 6-(bromomethylene)tetrahydro-3-(1-naphthaleneyl)-2H-pyran-2-one inhibits the reaction [icilin inhibits the reaction [the compound results in increased activity of TRPM8 protein]] (PMID 19363131)
- 6-(bromomethylene)tetrahydro-3-(1-naphthaleneyl)-2H-pyran-2-one inhibits the reaction [the compound inhibits the reaction [the compound results in increased activity of TRPM8 protein]] (PMID 19363131)
- 6-(bromomethylene)tetrahydro-3-(1-naphthaleneyl)-2H-pyran-2-one inhibits the reaction [the compound inhibits the reaction [Phenylephrine results in increased activity of TRPM8 protein]] (PMID 19363131)
- the compound binds to and results in increased activity of TRPM8 protein (PMID 19363131)
- the compound inhibits the reaction [Phenylephrine results in increased activity of TRPM8 protein] (PMID 19363131)
- the compound inhibits the reaction [Potassium Chloride results in increased activity of TRPM8 protein] (PMID 19363131)
- UGT2B15 protein results in increased metabolism of the compound (PMID 7574722)
- [Tobacco Smoke Pollution co-treated with the compound] results in increased expression of and results in increased secretion of VWF protein (PMID 27818348)

Effects on cell and tissue processes:
- [Tobacco Smoke Pollution co-treated with the compound] results in decreased positive regulation of erythrocyte differentiation, in Blood (PMID 27818348)
- [Tobacco Smoke Pollution co-treated with the compound] results in decreased positive regulation of lymphocyte differentiation, in Blood (PMID 27818348)
- [Tobacco Smoke Pollution co-treated with the compound] results in increased xenobiotic metabolic process, in Tissues (PMID 27818348)
- [[Tobacco Smoke Pollution co-treated with the compound] results in increased xenobiotic metabolic process] which results in increased abundance of the compound, in Plasma (PMID 27818348)
- [[Tobacco Smoke Pollution co-treated with the compound] results in increased xenobiotic metabolic process] which results in increased abundance of terpin, in Plasma (PMID 27818348)

Compound: Menthol (MeSH D008610)
